Curated chemical-gene interactions, Comparative Toxicogenomics Database
Organism: Rattus norvegicus

Effects on cell and tissue processes:
- the compound inhibits the reaction [Fluorouracil results in decreased cell population proliferation], in Cell Line, Jejunum (PMID 18320312)

Compound: alanylglutamine (MeSH C054122)
